MNXR155303: reaction in the MetaNetX namespace

Reaction: CMP (MNXM1103302) + 2 H(+) (MNXM1) + Cardiolipin (tetrahexadecanoyl, n-C16:0) (MNXM736425) = 1,2-dihexadecanoyl-sn-glycero-3-CDP (MNXM1363966) + dipalmitoyl phosphatidylglycerol (MNXM734041)
Mass and charge balanced.
Compounds:
- CMP (MNXM1103302; chebi:60377), C9H12N3O8P, charge -2, SMILES NC1=NC(=O)N([C@@H]2O[C@H](COP(=O)([O-])[O-])[C@@H](O)[C@H]2O)C=C1
- H(+) (MNXM1; mnx:PROTON), H, charge 1, SMILES [H+]
- Cardiolipin (tetrahexadecanoyl, n-C16:0) (MNXM736425; biggM:clpn160), C73H140O17P2, charge -2, SMILES CCCCCCCCCCCCCCCC(=O)OCC(COP(=O)([O-])OCC(O)COP(=O)([O-])OCC(COC(=O)CCCCCCCCCCCCCCC)OC(=O)CCCCCCCCCCCCCCC)OC(=O)CCCCCCCCCCCCCCC
- 1,2-dihexadecanoyl-sn-glycero-3-CDP (MNXM1363966; chebi:77190), C44H79N3O15P2, charge -2, SMILES CCCCCCCCCCCCCCCC(=O)OC[C@H](COP(=O)([O-])OP(=O)([O-])OC[C@H]1O[C@@H](N2C=CC(N)=NC2=O)[C@H](O)[C@@H]1O)OC(=O)CCCCCCCCCCCCCCC
- dipalmitoyl phosphatidylglycerol (MNXM734041; chebi:60724), C38H75O10P, charge 0, SMILES CCCCCCCCCCCCCCCC(=O)OCC(COP(=O)(O)OCC(O)CO)OC(=O)CCCCCCCCCCCCCCC

The same reaction in each source database:
- BiGG CLS: CMP C9H12N3O8P + Cardiolipin (tetrahexadecanoyl, n-C16:0) = CDP-1,2-dihexadecanoylglycerol + Phosphatidylglycerol (dihexadecanoyl, n-C16:0)
